4-(5-benzo(1,3)dioxol-5-yl-4-pyridin-2-yl-1H-imidazol-2-yl)benzamide (part 108 of 119)
Homo sapiens, Comparative Toxicogenomics Database, MeSH C459179

- [NOG protein co-treated with Valproic Acid co-treated with dorsomorphin co-treated with 4-(5-benzo(1,3)dioxol-5-yl-4-pyridin-2-yl-1H-imidazol-2-yl)benzamide] results in decreased expression of TEF mRNA (PMID 27188386)
- [NOG protein co-treated with Valproic Acid co-treated with dorsomorphin co-treated with 4-(5-benzo(1,3)dioxol-5-yl-4-pyridin-2-yl-1H-imidazol-2-yl)benzamide] results in decreased expression of TESMIN mRNA (PMID 27188386)
- [NOG protein co-treated with Valproic Acid co-treated with dorsomorphin co-treated with 4-(5-benzo(1,3)dioxol-5-yl-4-pyridin-2-yl-1H-imidazol-2-yl)benzamide] results in decreased expression of TFPI mRNA (PMID 27188386)
- [NOG protein co-treated with Valproic Acid co-treated with dorsomorphin co-treated with 4-(5-benzo(1,3)dioxol-5-yl-4-pyridin-2-yl-1H-imidazol-2-yl)benzamide] results in decreased expression of TGIF1 mRNA (PMID 27188386)
- [NOG protein co-treated with Valproic Acid co-treated with dorsomorphin co-treated with 4-(5-benzo(1,3)dioxol-5-yl-4-pyridin-2-yl-1H-imidazol-2-yl)benzamide] results in decreased expression of THAP2 mRNA (PMID 27188386)
- [NOG protein co-treated with Valproic Acid co-treated with dorsomorphin co-treated with 4-(5-benzo(1,3)dioxol-5-yl-4-pyridin-2-yl-1H-imidazol-2-yl)benzamide] results in decreased expression of THAP9 mRNA (PMID 27188386)
- [NOG protein co-treated with Valproic Acid co-treated with dorsomorphin co-treated with 4-(5-benzo(1,3)dioxol-5-yl-4-pyridin-2-yl-1H-imidazol-2-yl)benzamide] results in decreased expression of THNSL1 mRNA (PMID 27188386)
- [NOG protein co-treated with Valproic Acid co-treated with dorsomorphin co-treated with 4-(5-benzo(1,3)dioxol-5-yl-4-pyridin-2-yl-1H-imidazol-2-yl)benzamide] results in decreased expression of THUMPD3-AS1 mRNA (PMID 27188386)
- [NOG protein co-treated with Valproic Acid co-treated with dorsomorphin co-treated with 4-(5-benzo(1,3)dioxol-5-yl-4-pyridin-2-yl-1H-imidazol-2-yl)benzamide] results in decreased expression of TIA1 mRNA (PMID 27188386)
- [NOG protein co-treated with Valproic Acid co-treated with dorsomorphin co-treated with 4-(5-benzo(1,3)dioxol-5-yl-4-pyridin-2-yl-1H-imidazol-2-yl)benzamide] results in decreased expression of TIGD1 mRNA (PMID 27188386)
- [NOG protein co-treated with Valproic Acid co-treated with dorsomorphin co-treated with 4-(5-benzo(1,3)dioxol-5-yl-4-pyridin-2-yl-1H-imidazol-2-yl)benzamide] results in decreased expression of TIGD4 mRNA (PMID 27188386)
- [NOG protein co-treated with Valproic Acid co-treated with dorsomorphin co-treated with 4-(5-benzo(1,3)dioxol-5-yl-4-pyridin-2-yl-1H-imidazol-2-yl)benzamide] results in decreased expression of TIMELESS mRNA (PMID 27188386)
- [NOG protein co-treated with Valproic Acid co-treated with dorsomorphin co-treated with 4-(5-benzo(1,3)dioxol-5-yl-4-pyridin-2-yl-1H-imidazol-2-yl)benzamide] results in decreased expression of TK2 mRNA (PMID 27188386)
- [NOG protein co-treated with Valproic Acid co-treated with dorsomorphin co-treated with 4-(5-benzo(1,3)dioxol-5-yl-4-pyridin-2-yl-1H-imidazol-2-yl)benzamide] results in decreased expression of TKFC mRNA (PMID 27188386)
- [NOG protein co-treated with Valproic Acid co-treated with dorsomorphin co-treated with 4-(5-benzo(1,3)dioxol-5-yl-4-pyridin-2-yl-1H-imidazol-2-yl)benzamide] results in decreased expression of TLCD5 mRNA (PMID 27188386)
- [NOG protein co-treated with Valproic Acid co-treated with dorsomorphin co-treated with 4-(5-benzo(1,3)dioxol-5-yl-4-pyridin-2-yl-1H-imidazol-2-yl)benzamide] results in decreased expression of TLE4 mRNA (PMID 27188386)
- [NOG protein co-treated with Valproic Acid co-treated with dorsomorphin co-treated with 4-(5-benzo(1,3)dioxol-5-yl-4-pyridin-2-yl-1H-imidazol-2-yl)benzamide] results in decreased expression of TLE5 mRNA (PMID 27188386)
- [NOG protein co-treated with Valproic Acid co-treated with dorsomorphin co-treated with 4-(5-benzo(1,3)dioxol-5-yl-4-pyridin-2-yl-1H-imidazol-2-yl)benzamide] results in decreased expression of TLK1 mRNA (PMID 27188386)
- [NOG protein co-treated with Valproic Acid co-treated with dorsomorphin co-treated with 4-(5-benzo(1,3)dioxol-5-yl-4-pyridin-2-yl-1H-imidazol-2-yl)benzamide] results in decreased expression of TLK2 mRNA (PMID 27188386)
- [NOG protein co-treated with Valproic Acid co-treated with dorsomorphin co-treated with 4-(5-benzo(1,3)dioxol-5-yl-4-pyridin-2-yl-1H-imidazol-2-yl)benzamide] results in decreased expression of TM6SF1 mRNA (PMID 27188386)
- [NOG protein co-treated with Valproic Acid co-treated with dorsomorphin co-treated with 4-(5-benzo(1,3)dioxol-5-yl-4-pyridin-2-yl-1H-imidazol-2-yl)benzamide] results in decreased expression of TM7SF2 mRNA (PMID 27188386)
- [NOG protein co-treated with Valproic Acid co-treated with dorsomorphin co-treated with 4-(5-benzo(1,3)dioxol-5-yl-4-pyridin-2-yl-1H-imidazol-2-yl)benzamide] results in decreased expression of TM9SF3 mRNA (PMID 27188386)
- [NOG protein co-treated with Valproic Acid co-treated with dorsomorphin co-treated with 4-(5-benzo(1,3)dioxol-5-yl-4-pyridin-2-yl-1H-imidazol-2-yl)benzamide] results in decreased expression of TMCC1 mRNA (PMID 27188386)
- [NOG protein co-treated with Valproic Acid co-treated with dorsomorphin co-treated with 4-(5-benzo(1,3)dioxol-5-yl-4-pyridin-2-yl-1H-imidazol-2-yl)benzamide] results in decreased expression of TMEM106B mRNA (PMID 27188386)
- [NOG protein co-treated with Valproic Acid co-treated with dorsomorphin co-treated with 4-(5-benzo(1,3)dioxol-5-yl-4-pyridin-2-yl-1H-imidazol-2-yl)benzamide] results in decreased expression of TMEM121B mRNA (PMID 27188386)
- [NOG protein co-treated with Valproic Acid co-treated with dorsomorphin co-treated with 4-(5-benzo(1,3)dioxol-5-yl-4-pyridin-2-yl-1H-imidazol-2-yl)benzamide] results in decreased expression of TMEM161B-DT mRNA (PMID 27188386)
- [NOG protein co-treated with Valproic Acid co-treated with dorsomorphin co-treated with 4-(5-benzo(1,3)dioxol-5-yl-4-pyridin-2-yl-1H-imidazol-2-yl)benzamide] results in decreased expression of TMEM169 mRNA (PMID 27188386)
- [NOG protein co-treated with Valproic Acid co-treated with dorsomorphin co-treated with 4-(5-benzo(1,3)dioxol-5-yl-4-pyridin-2-yl-1H-imidazol-2-yl)benzamide] results in decreased expression of TMEM178A mRNA (PMID 27188386)
- [NOG protein co-treated with Valproic Acid co-treated with dorsomorphin co-treated with 4-(5-benzo(1,3)dioxol-5-yl-4-pyridin-2-yl-1H-imidazol-2-yl)benzamide] results in decreased expression of TMEM17 mRNA (PMID 27188386)
- [NOG protein co-treated with Valproic Acid co-treated with dorsomorphin co-treated with 4-(5-benzo(1,3)dioxol-5-yl-4-pyridin-2-yl-1H-imidazol-2-yl)benzamide] results in decreased expression of TMEM18 mRNA (PMID 27188386)
- [NOG protein co-treated with Valproic Acid co-treated with dorsomorphin co-treated with 4-(5-benzo(1,3)dioxol-5-yl-4-pyridin-2-yl-1H-imidazol-2-yl)benzamide] results in decreased expression of TMEM225B mRNA (PMID 27188386)
- [NOG protein co-treated with Valproic Acid co-treated with dorsomorphin co-treated with 4-(5-benzo(1,3)dioxol-5-yl-4-pyridin-2-yl-1H-imidazol-2-yl)benzamide] results in decreased expression of TMEM242 mRNA (PMID 27188386)
- [NOG protein co-treated with Valproic Acid co-treated with dorsomorphin co-treated with 4-(5-benzo(1,3)dioxol-5-yl-4-pyridin-2-yl-1H-imidazol-2-yl)benzamide] results in decreased expression of TMEM254 mRNA (PMID 27188386)
- [NOG protein co-treated with Valproic Acid co-treated with dorsomorphin co-treated with 4-(5-benzo(1,3)dioxol-5-yl-4-pyridin-2-yl-1H-imidazol-2-yl)benzamide] results in decreased expression of TMEM267 mRNA (PMID 27188386)
- [NOG protein co-treated with Valproic Acid co-treated with dorsomorphin co-treated with 4-(5-benzo(1,3)dioxol-5-yl-4-pyridin-2-yl-1H-imidazol-2-yl)benzamide] results in decreased expression of TMEM31 mRNA (PMID 27188386)
- [NOG protein co-treated with Valproic Acid co-treated with dorsomorphin co-treated with 4-(5-benzo(1,3)dioxol-5-yl-4-pyridin-2-yl-1H-imidazol-2-yl)benzamide] results in decreased expression of TMEM42 mRNA (PMID 27188386)
- [NOG protein co-treated with Valproic Acid co-treated with dorsomorphin co-treated with 4-(5-benzo(1,3)dioxol-5-yl-4-pyridin-2-yl-1H-imidazol-2-yl)benzamide] results in decreased expression of TMEM44 mRNA (PMID 27188386)
- [NOG protein co-treated with Valproic Acid co-treated with dorsomorphin co-treated with 4-(5-benzo(1,3)dioxol-5-yl-4-pyridin-2-yl-1H-imidazol-2-yl)benzamide] results in decreased expression of TMEM74 mRNA (PMID 27188386)
- [NOG protein co-treated with Valproic Acid co-treated with dorsomorphin co-treated with 4-(5-benzo(1,3)dioxol-5-yl-4-pyridin-2-yl-1H-imidazol-2-yl)benzamide] results in decreased expression of TMEM88 mRNA (PMID 27188386)
- [NOG protein co-treated with Valproic Acid co-treated with dorsomorphin co-treated with 4-(5-benzo(1,3)dioxol-5-yl-4-pyridin-2-yl-1H-imidazol-2-yl)benzamide] results in decreased expression of TMEM8B mRNA (PMID 27188386)
- [NOG protein co-treated with Valproic Acid co-treated with dorsomorphin co-treated with 4-(5-benzo(1,3)dioxol-5-yl-4-pyridin-2-yl-1H-imidazol-2-yl)benzamide] results in decreased expression of TMEM94 mRNA (PMID 27188386)
- [NOG protein co-treated with Valproic Acid co-treated with dorsomorphin co-treated with 4-(5-benzo(1,3)dioxol-5-yl-4-pyridin-2-yl-1H-imidazol-2-yl)benzamide] results in decreased expression of TMLHE mRNA (PMID 27188386)
- [NOG protein co-treated with Valproic Acid co-treated with dorsomorphin co-treated with 4-(5-benzo(1,3)dioxol-5-yl-4-pyridin-2-yl-1H-imidazol-2-yl)benzamide] results in decreased expression of TMPO-AS1 mRNA (PMID 27188386)
- [NOG protein co-treated with Valproic Acid co-treated with dorsomorphin co-treated with 4-(5-benzo(1,3)dioxol-5-yl-4-pyridin-2-yl-1H-imidazol-2-yl)benzamide] results in decreased expression of TMTC1 mRNA (PMID 27188386)
- [NOG protein co-treated with Valproic Acid co-treated with dorsomorphin co-treated with 4-(5-benzo(1,3)dioxol-5-yl-4-pyridin-2-yl-1H-imidazol-2-yl)benzamide] results in decreased expression of TMTC4 mRNA (PMID 27188386)
- [NOG protein co-treated with Valproic Acid co-treated with dorsomorphin co-treated with 4-(5-benzo(1,3)dioxol-5-yl-4-pyridin-2-yl-1H-imidazol-2-yl)benzamide] results in decreased expression of TMX3 mRNA (PMID 27188386)
- [NOG protein co-treated with Valproic Acid co-treated with dorsomorphin co-treated with 4-(5-benzo(1,3)dioxol-5-yl-4-pyridin-2-yl-1H-imidazol-2-yl)benzamide] results in decreased expression of TNFRSF25 mRNA (PMID 27188386)
- [NOG protein co-treated with Valproic Acid co-treated with dorsomorphin co-treated with 4-(5-benzo(1,3)dioxol-5-yl-4-pyridin-2-yl-1H-imidazol-2-yl)benzamide] results in decreased expression of TNFSF4 mRNA (PMID 27188386)
- [NOG protein co-treated with Valproic Acid co-treated with dorsomorphin co-treated with 4-(5-benzo(1,3)dioxol-5-yl-4-pyridin-2-yl-1H-imidazol-2-yl)benzamide] results in decreased expression of TNKS mRNA (PMID 27188386)
- [NOG protein co-treated with Valproic Acid co-treated with dorsomorphin co-treated with 4-(5-benzo(1,3)dioxol-5-yl-4-pyridin-2-yl-1H-imidazol-2-yl)benzamide] results in decreased expression of TNRC6B mRNA (PMID 27188386)
- [NOG protein co-treated with Valproic Acid co-treated with dorsomorphin co-treated with 4-(5-benzo(1,3)dioxol-5-yl-4-pyridin-2-yl-1H-imidazol-2-yl)benzamide] results in decreased expression of TNRC6C mRNA (PMID 27188386)
- [NOG protein co-treated with Valproic Acid co-treated with dorsomorphin co-treated with 4-(5-benzo(1,3)dioxol-5-yl-4-pyridin-2-yl-1H-imidazol-2-yl)benzamide] results in decreased expression of TOB1-AS1 mRNA (PMID 27188386)
- [NOG protein co-treated with Valproic Acid co-treated with dorsomorphin co-treated with 4-(5-benzo(1,3)dioxol-5-yl-4-pyridin-2-yl-1H-imidazol-2-yl)benzamide] results in decreased expression of TOM1L1 mRNA (PMID 27188386)
- [NOG protein co-treated with Valproic Acid co-treated with dorsomorphin co-treated with 4-(5-benzo(1,3)dioxol-5-yl-4-pyridin-2-yl-1H-imidazol-2-yl)benzamide] results in decreased expression of TOP2B mRNA (PMID 27188386)
- [NOG protein co-treated with Valproic Acid co-treated with dorsomorphin co-treated with 4-(5-benzo(1,3)dioxol-5-yl-4-pyridin-2-yl-1H-imidazol-2-yl)benzamide] results in decreased expression of TOX3 mRNA (PMID 27188386)
- [NOG protein co-treated with Valproic Acid co-treated with dorsomorphin co-treated with 4-(5-benzo(1,3)dioxol-5-yl-4-pyridin-2-yl-1H-imidazol-2-yl)benzamide] results in decreased expression of TPBG mRNA (PMID 27188386)
- [NOG protein co-treated with Valproic Acid co-treated with dorsomorphin co-treated with 4-(5-benzo(1,3)dioxol-5-yl-4-pyridin-2-yl-1H-imidazol-2-yl)benzamide] results in decreased expression of TPD52 mRNA (PMID 27188386)
- [NOG protein co-treated with Valproic Acid co-treated with dorsomorphin co-treated with 4-(5-benzo(1,3)dioxol-5-yl-4-pyridin-2-yl-1H-imidazol-2-yl)benzamide] results in decreased expression of TPRA1 mRNA (PMID 27188386)
- [NOG protein co-treated with Valproic Acid co-treated with dorsomorphin co-treated with 4-(5-benzo(1,3)dioxol-5-yl-4-pyridin-2-yl-1H-imidazol-2-yl)benzamide] results in decreased expression of TPT1-AS1 mRNA (PMID 27188386)
- [NOG protein co-treated with Valproic Acid co-treated with dorsomorphin co-treated with 4-(5-benzo(1,3)dioxol-5-yl-4-pyridin-2-yl-1H-imidazol-2-yl)benzamide] results in decreased expression of TRAF3IP2-AS1 mRNA (PMID 27188386)
- [NOG protein co-treated with Valproic Acid co-treated with dorsomorphin co-treated with 4-(5-benzo(1,3)dioxol-5-yl-4-pyridin-2-yl-1H-imidazol-2-yl)benzamide] results in decreased expression of TRAPPC11 mRNA (PMID 27188386)
- [NOG protein co-treated with Valproic Acid co-treated with dorsomorphin co-treated with 4-(5-benzo(1,3)dioxol-5-yl-4-pyridin-2-yl-1H-imidazol-2-yl)benzamide] results in decreased expression of TRERF1 mRNA (PMID 27188386)
- [NOG protein co-treated with Valproic Acid co-treated with dorsomorphin co-treated with 4-(5-benzo(1,3)dioxol-5-yl-4-pyridin-2-yl-1H-imidazol-2-yl)benzamide] results in decreased expression of TRIB1 mRNA (PMID 27188386)
- [NOG protein co-treated with Valproic Acid co-treated with dorsomorphin co-treated with 4-(5-benzo(1,3)dioxol-5-yl-4-pyridin-2-yl-1H-imidazol-2-yl)benzamide] results in decreased expression of TRIB2 mRNA (PMID 27188386)
- [NOG protein co-treated with Valproic Acid co-treated with dorsomorphin co-treated with 4-(5-benzo(1,3)dioxol-5-yl-4-pyridin-2-yl-1H-imidazol-2-yl)benzamide] results in decreased expression of TRIM23 mRNA (PMID 27188386)
- [NOG protein co-treated with Valproic Acid co-treated with dorsomorphin co-treated with 4-(5-benzo(1,3)dioxol-5-yl-4-pyridin-2-yl-1H-imidazol-2-yl)benzamide] results in decreased expression of TRIM24 mRNA (PMID 27188386)
- [NOG protein co-treated with Valproic Acid co-treated with dorsomorphin co-treated with 4-(5-benzo(1,3)dioxol-5-yl-4-pyridin-2-yl-1H-imidazol-2-yl)benzamide] results in decreased expression of TRIM33 mRNA (PMID 27188386)
- [NOG protein co-treated with Valproic Acid co-treated with dorsomorphin co-treated with 4-(5-benzo(1,3)dioxol-5-yl-4-pyridin-2-yl-1H-imidazol-2-yl)benzamide] results in decreased expression of TRIM73 mRNA (PMID 27188386)
- [NOG protein co-treated with Valproic Acid co-treated with dorsomorphin co-treated with 4-(5-benzo(1,3)dioxol-5-yl-4-pyridin-2-yl-1H-imidazol-2-yl)benzamide] results in decreased expression of TRIM8 mRNA (PMID 27188386)
- [NOG protein co-treated with Valproic Acid co-treated with dorsomorphin co-treated with 4-(5-benzo(1,3)dioxol-5-yl-4-pyridin-2-yl-1H-imidazol-2-yl)benzamide] results in decreased expression of TRMT10B mRNA (PMID 27188386)
- [NOG protein co-treated with Valproic Acid co-treated with dorsomorphin co-treated with 4-(5-benzo(1,3)dioxol-5-yl-4-pyridin-2-yl-1H-imidazol-2-yl)benzamide] results in decreased expression of TRMT11 mRNA (PMID 27188386)
- [NOG protein co-treated with Valproic Acid co-treated with dorsomorphin co-treated with 4-(5-benzo(1,3)dioxol-5-yl-4-pyridin-2-yl-1H-imidazol-2-yl)benzamide] results in decreased expression of TROAP mRNA (PMID 27188386)
- [NOG protein co-treated with Valproic Acid co-treated with dorsomorphin co-treated with 4-(5-benzo(1,3)dioxol-5-yl-4-pyridin-2-yl-1H-imidazol-2-yl)benzamide] results in decreased expression of TRPM3 mRNA (PMID 27188386)
- [NOG protein co-treated with Valproic Acid co-treated with dorsomorphin co-treated with 4-(5-benzo(1,3)dioxol-5-yl-4-pyridin-2-yl-1H-imidazol-2-yl)benzamide] results in decreased expression of TRPM8 mRNA (PMID 27188386)
- [NOG protein co-treated with Valproic Acid co-treated with dorsomorphin co-treated with 4-(5-benzo(1,3)dioxol-5-yl-4-pyridin-2-yl-1H-imidazol-2-yl)benzamide] results in decreased expression of TRPV1 mRNA (PMID 27188386)
- [NOG protein co-treated with Valproic Acid co-treated with dorsomorphin co-treated with 4-(5-benzo(1,3)dioxol-5-yl-4-pyridin-2-yl-1H-imidazol-2-yl)benzamide] results in decreased expression of TSC22D1-AS1 mRNA (PMID 27188386)
- [NOG protein co-treated with Valproic Acid co-treated with dorsomorphin co-treated with 4-(5-benzo(1,3)dioxol-5-yl-4-pyridin-2-yl-1H-imidazol-2-yl)benzamide] results in decreased expression of TSC22D1 mRNA (PMID 27188386)
- [NOG protein co-treated with Valproic Acid co-treated with dorsomorphin co-treated with 4-(5-benzo(1,3)dioxol-5-yl-4-pyridin-2-yl-1H-imidazol-2-yl)benzamide] results in decreased expression of TSPAN11 mRNA (PMID 27188386)
- [NOG protein co-treated with Valproic Acid co-treated with dorsomorphin co-treated with 4-(5-benzo(1,3)dioxol-5-yl-4-pyridin-2-yl-1H-imidazol-2-yl)benzamide] results in decreased expression of TSPAN18 mRNA (PMID 27188386)
- [NOG protein co-treated with Valproic Acid co-treated with dorsomorphin co-treated with 4-(5-benzo(1,3)dioxol-5-yl-4-pyridin-2-yl-1H-imidazol-2-yl)benzamide] results in decreased expression of TSPAN5 mRNA (PMID 27188386)
- [NOG protein co-treated with Valproic Acid co-treated with dorsomorphin co-treated with 4-(5-benzo(1,3)dioxol-5-yl-4-pyridin-2-yl-1H-imidazol-2-yl)benzamide] results in decreased expression of TSPOAP1-AS1 mRNA (PMID 27188386)
- [NOG protein co-treated with Valproic Acid co-treated with dorsomorphin co-treated with 4-(5-benzo(1,3)dioxol-5-yl-4-pyridin-2-yl-1H-imidazol-2-yl)benzamide] results in decreased expression of TSPOAP1 mRNA (PMID 27188386)
- [NOG protein co-treated with Valproic Acid co-treated with dorsomorphin co-treated with 4-(5-benzo(1,3)dioxol-5-yl-4-pyridin-2-yl-1H-imidazol-2-yl)benzamide] results in decreased expression of TTBK2 mRNA (PMID 27188386)
- [NOG protein co-treated with Valproic Acid co-treated with dorsomorphin co-treated with 4-(5-benzo(1,3)dioxol-5-yl-4-pyridin-2-yl-1H-imidazol-2-yl)benzamide] results in decreased expression of TTC17 mRNA (PMID 27188386)
- [NOG protein co-treated with Valproic Acid co-treated with dorsomorphin co-treated with 4-(5-benzo(1,3)dioxol-5-yl-4-pyridin-2-yl-1H-imidazol-2-yl)benzamide] results in decreased expression of TTC23 mRNA (PMID 27188386)
- [NOG protein co-treated with Valproic Acid co-treated with dorsomorphin co-treated with 4-(5-benzo(1,3)dioxol-5-yl-4-pyridin-2-yl-1H-imidazol-2-yl)benzamide] results in decreased expression of TTC28-AS1 mRNA (PMID 27188386)
- [NOG protein co-treated with Valproic Acid co-treated with dorsomorphin co-treated with 4-(5-benzo(1,3)dioxol-5-yl-4-pyridin-2-yl-1H-imidazol-2-yl)benzamide] results in decreased expression of TTC28 mRNA (PMID 27188386)
- [NOG protein co-treated with Valproic Acid co-treated with dorsomorphin co-treated with 4-(5-benzo(1,3)dioxol-5-yl-4-pyridin-2-yl-1H-imidazol-2-yl)benzamide] results in decreased expression of TTC31 mRNA (PMID 27188386)
- [NOG protein co-treated with Valproic Acid co-treated with dorsomorphin co-treated with 4-(5-benzo(1,3)dioxol-5-yl-4-pyridin-2-yl-1H-imidazol-2-yl)benzamide] results in decreased expression of TTC32 mRNA (PMID 27188386)
- [NOG protein co-treated with Valproic Acid co-treated with dorsomorphin co-treated with 4-(5-benzo(1,3)dioxol-5-yl-4-pyridin-2-yl-1H-imidazol-2-yl)benzamide] results in decreased expression of TTLL6 mRNA (PMID 27188386)
- [NOG protein co-treated with Valproic Acid co-treated with dorsomorphin co-treated with 4-(5-benzo(1,3)dioxol-5-yl-4-pyridin-2-yl-1H-imidazol-2-yl)benzamide] results in decreased expression of TTYH1 mRNA (PMID 27188386)
- [NOG protein co-treated with Valproic Acid co-treated with dorsomorphin co-treated with 4-(5-benzo(1,3)dioxol-5-yl-4-pyridin-2-yl-1H-imidazol-2-yl)benzamide] results in decreased expression of TUBA3FP mRNA (PMID 27188386)
- [NOG protein co-treated with Valproic Acid co-treated with dorsomorphin co-treated with 4-(5-benzo(1,3)dioxol-5-yl-4-pyridin-2-yl-1H-imidazol-2-yl)benzamide] results in decreased expression of TUBGCP3 mRNA (PMID 27188386)
- [NOG protein co-treated with Valproic Acid co-treated with dorsomorphin co-treated with 4-(5-benzo(1,3)dioxol-5-yl-4-pyridin-2-yl-1H-imidazol-2-yl)benzamide] results in decreased expression of TUBGCP6 mRNA (PMID 27188386)
- [NOG protein co-treated with Valproic Acid co-treated with dorsomorphin co-treated with 4-(5-benzo(1,3)dioxol-5-yl-4-pyridin-2-yl-1H-imidazol-2-yl)benzamide] results in decreased expression of TUT4 mRNA (PMID 27188386)
- [NOG protein co-treated with Valproic Acid co-treated with dorsomorphin co-treated with 4-(5-benzo(1,3)dioxol-5-yl-4-pyridin-2-yl-1H-imidazol-2-yl)benzamide] results in decreased expression of TVP23A mRNA (PMID 27188386)
- [NOG protein co-treated with Valproic Acid co-treated with dorsomorphin co-treated with 4-(5-benzo(1,3)dioxol-5-yl-4-pyridin-2-yl-1H-imidazol-2-yl)benzamide] results in decreased expression of TXNDC15 mRNA (PMID 27188386)
- [NOG protein co-treated with Valproic Acid co-treated with dorsomorphin co-treated with 4-(5-benzo(1,3)dioxol-5-yl-4-pyridin-2-yl-1H-imidazol-2-yl)benzamide] results in decreased expression of TYSND1 mRNA (PMID 27188386)
- [NOG protein co-treated with Valproic Acid co-treated with dorsomorphin co-treated with 4-(5-benzo(1,3)dioxol-5-yl-4-pyridin-2-yl-1H-imidazol-2-yl)benzamide] results in decreased expression of TYW5 mRNA (PMID 27188386)
- [NOG protein co-treated with Valproic Acid co-treated with dorsomorphin co-treated with 4-(5-benzo(1,3)dioxol-5-yl-4-pyridin-2-yl-1H-imidazol-2-yl)benzamide] results in decreased expression of UBE2E1 mRNA (PMID 27188386)
- [NOG protein co-treated with Valproic Acid co-treated with dorsomorphin co-treated with 4-(5-benzo(1,3)dioxol-5-yl-4-pyridin-2-yl-1H-imidazol-2-yl)benzamide] results in decreased expression of UBE2H mRNA (PMID 27188386)
- [NOG protein co-treated with Valproic Acid co-treated with dorsomorphin co-treated with 4-(5-benzo(1,3)dioxol-5-yl-4-pyridin-2-yl-1H-imidazol-2-yl)benzamide] results in decreased expression of UBE2L3 mRNA (PMID 27188386)
- [NOG protein co-treated with Valproic Acid co-treated with dorsomorphin co-treated with 4-(5-benzo(1,3)dioxol-5-yl-4-pyridin-2-yl-1H-imidazol-2-yl)benzamide] results in decreased expression of UBE2R2 mRNA (PMID 27188386)
- [NOG protein co-treated with Valproic Acid co-treated with dorsomorphin co-treated with 4-(5-benzo(1,3)dioxol-5-yl-4-pyridin-2-yl-1H-imidazol-2-yl)benzamide] results in decreased expression of UBE2W mRNA (PMID 27188386)
- [NOG protein co-treated with Valproic Acid co-treated with dorsomorphin co-treated with 4-(5-benzo(1,3)dioxol-5-yl-4-pyridin-2-yl-1H-imidazol-2-yl)benzamide] results in decreased expression of UBE3D mRNA (PMID 27188386)
- [NOG protein co-treated with Valproic Acid co-treated with dorsomorphin co-treated with 4-(5-benzo(1,3)dioxol-5-yl-4-pyridin-2-yl-1H-imidazol-2-yl)benzamide] results in decreased expression of UBN2 mRNA (PMID 27188386)
- [NOG protein co-treated with Valproic Acid co-treated with dorsomorphin co-treated with 4-(5-benzo(1,3)dioxol-5-yl-4-pyridin-2-yl-1H-imidazol-2-yl)benzamide] results in decreased expression of UGDH mRNA (PMID 27188386)
- [NOG protein co-treated with Valproic Acid co-treated with dorsomorphin co-treated with 4-(5-benzo(1,3)dioxol-5-yl-4-pyridin-2-yl-1H-imidazol-2-yl)benzamide] results in decreased expression of ULK2 mRNA (PMID 27188386)
- [NOG protein co-treated with Valproic Acid co-treated with dorsomorphin co-treated with 4-(5-benzo(1,3)dioxol-5-yl-4-pyridin-2-yl-1H-imidazol-2-yl)benzamide] results in decreased expression of UNC119 mRNA (PMID 27188386)
- [NOG protein co-treated with Valproic Acid co-treated with dorsomorphin co-treated with 4-(5-benzo(1,3)dioxol-5-yl-4-pyridin-2-yl-1H-imidazol-2-yl)benzamide] results in decreased expression of UNC5D mRNA (PMID 27188386)
- [NOG protein co-treated with Valproic Acid co-treated with dorsomorphin co-treated with 4-(5-benzo(1,3)dioxol-5-yl-4-pyridin-2-yl-1H-imidazol-2-yl)benzamide] results in decreased expression of UNKL mRNA (PMID 27188386)
- [NOG protein co-treated with Valproic Acid co-treated with dorsomorphin co-treated with 4-(5-benzo(1,3)dioxol-5-yl-4-pyridin-2-yl-1H-imidazol-2-yl)benzamide] results in decreased expression of UNK mRNA (PMID 27188386)
- [NOG protein co-treated with Valproic Acid co-treated with dorsomorphin co-treated with 4-(5-benzo(1,3)dioxol-5-yl-4-pyridin-2-yl-1H-imidazol-2-yl)benzamide] results in decreased expression of UPF3A mRNA (PMID 27188386)
- [NOG protein co-treated with Valproic Acid co-treated with dorsomorphin co-treated with 4-(5-benzo(1,3)dioxol-5-yl-4-pyridin-2-yl-1H-imidazol-2-yl)benzamide] results in decreased expression of UQCC1 mRNA (PMID 27188386)
- [NOG protein co-treated with Valproic Acid co-treated with dorsomorphin co-treated with 4-(5-benzo(1,3)dioxol-5-yl-4-pyridin-2-yl-1H-imidazol-2-yl)benzamide] results in decreased expression of UQCC2 mRNA (PMID 27188386)
- [NOG protein co-treated with Valproic Acid co-treated with dorsomorphin co-treated with 4-(5-benzo(1,3)dioxol-5-yl-4-pyridin-2-yl-1H-imidazol-2-yl)benzamide] results in decreased expression of UQCC6 mRNA (PMID 27188386)
- [NOG protein co-treated with Valproic Acid co-treated with dorsomorphin co-treated with 4-(5-benzo(1,3)dioxol-5-yl-4-pyridin-2-yl-1H-imidazol-2-yl)benzamide] results in decreased expression of USE1 mRNA (PMID 27188386)
- [NOG protein co-treated with Valproic Acid co-treated with dorsomorphin co-treated with 4-(5-benzo(1,3)dioxol-5-yl-4-pyridin-2-yl-1H-imidazol-2-yl)benzamide] results in decreased expression of USP11 mRNA (PMID 27188386)
- [NOG protein co-treated with Valproic Acid co-treated with dorsomorphin co-treated with 4-(5-benzo(1,3)dioxol-5-yl-4-pyridin-2-yl-1H-imidazol-2-yl)benzamide] results in decreased expression of USP42 mRNA (PMID 27188386)
- [NOG protein co-treated with Valproic Acid co-treated with dorsomorphin co-treated with 4-(5-benzo(1,3)dioxol-5-yl-4-pyridin-2-yl-1H-imidazol-2-yl)benzamide] results in decreased expression of USP47 mRNA (PMID 27188386)
- [NOG protein co-treated with Valproic Acid co-treated with dorsomorphin co-treated with 4-(5-benzo(1,3)dioxol-5-yl-4-pyridin-2-yl-1H-imidazol-2-yl)benzamide] results in decreased expression of USP49 mRNA (PMID 27188386)
- [NOG protein co-treated with Valproic Acid co-treated with dorsomorphin co-treated with 4-(5-benzo(1,3)dioxol-5-yl-4-pyridin-2-yl-1H-imidazol-2-yl)benzamide] results in decreased expression of VAMP1 mRNA (PMID 27188386)
- [NOG protein co-treated with Valproic Acid co-treated with dorsomorphin co-treated with 4-(5-benzo(1,3)dioxol-5-yl-4-pyridin-2-yl-1H-imidazol-2-yl)benzamide] results in decreased expression of VASH1 mRNA (PMID 27188386)
- [NOG protein co-treated with Valproic Acid co-treated with dorsomorphin co-treated with 4-(5-benzo(1,3)dioxol-5-yl-4-pyridin-2-yl-1H-imidazol-2-yl)benzamide] results in decreased expression of VAT1L mRNA (PMID 27188386)
- [NOG protein co-treated with Valproic Acid co-treated with dorsomorphin co-treated with 4-(5-benzo(1,3)dioxol-5-yl-4-pyridin-2-yl-1H-imidazol-2-yl)benzamide] results in decreased expression of VCAM1 mRNA (PMID 27188386)
- [NOG protein co-treated with Valproic Acid co-treated with dorsomorphin co-treated with 4-(5-benzo(1,3)dioxol-5-yl-4-pyridin-2-yl-1H-imidazol-2-yl)benzamide] results in decreased expression of VIRMA mRNA (PMID 27188386)
- [NOG protein co-treated with Valproic Acid co-treated with dorsomorphin co-treated with 4-(5-benzo(1,3)dioxol-5-yl-4-pyridin-2-yl-1H-imidazol-2-yl)benzamide] results in decreased expression of VPS52 mRNA (PMID 27188386)
- [NOG protein co-treated with Valproic Acid co-treated with dorsomorphin co-treated with 4-(5-benzo(1,3)dioxol-5-yl-4-pyridin-2-yl-1H-imidazol-2-yl)benzamide] results in decreased expression of VSNL1 mRNA (PMID 27188386)
- [NOG protein co-treated with Valproic Acid co-treated with dorsomorphin co-treated with 4-(5-benzo(1,3)dioxol-5-yl-4-pyridin-2-yl-1H-imidazol-2-yl)benzamide] results in decreased expression of VTI1B mRNA (PMID 27188386)
- [NOG protein co-treated with Valproic Acid co-treated with dorsomorphin co-treated with 4-(5-benzo(1,3)dioxol-5-yl-4-pyridin-2-yl-1H-imidazol-2-yl)benzamide] results in decreased expression of VWDE mRNA (PMID 27188386)
- [NOG protein co-treated with Valproic Acid co-treated with dorsomorphin co-treated with 4-(5-benzo(1,3)dioxol-5-yl-4-pyridin-2-yl-1H-imidazol-2-yl)benzamide] results in decreased expression of WAC mRNA (PMID 27188386)
- [NOG protein co-treated with Valproic Acid co-treated with dorsomorphin co-treated with 4-(5-benzo(1,3)dioxol-5-yl-4-pyridin-2-yl-1H-imidazol-2-yl)benzamide] results in decreased expression of WASF3 mRNA (PMID 27188386)
- [NOG protein co-treated with Valproic Acid co-treated with dorsomorphin co-treated with 4-(5-benzo(1,3)dioxol-5-yl-4-pyridin-2-yl-1H-imidazol-2-yl)benzamide] results in decreased expression of WDFY1 mRNA (PMID 27188386)
- [NOG protein co-treated with Valproic Acid co-treated with dorsomorphin co-treated with 4-(5-benzo(1,3)dioxol-5-yl-4-pyridin-2-yl-1H-imidazol-2-yl)benzamide] results in decreased expression of WDFY3-AS2 mRNA (PMID 27188386)
